Relations of Homo sapiens SERPINA9 in Comparative Toxicogenomics Database, through Pathway Commons
Pathway Commons computed the links between genes from records about chemicals. Many just mean that two genes share a chemical or a treatment in the cited papers.

SERPINA9 is affected by 2,3,7,8-tetrachlorodibenzodioxine [PMID 30096437]; 2-palmitoylglycerol [PMID 37199045]; CGP 52608 [PMID 28238834]; N(alpha)-methyl-L-tryptophan [PMID 31054353]; S-(1,2-dichlorovinyl)-L-cysteine [PMID 35811015]; aflatoxin B1 [PMID 30157460]; benzo[a]pyrene [PMID 27901495]; doxorubicin [PMID 29803840]; lipopolysaccharide [PMID 35811015].
SERPINA9 is in a complex with RORA.